Biosynthesis of N-coronafacoyl-L-isoleucine in Streptomyces scabiei 87.22

Organism: Streptomyces scabiei 87.22 (NCBI taxon 680198)
Biosynthetic class: PKS, Type I
Locus: FN554889.1, positions 8805124-8836499. Evidence linking the locus to the compound: Gene expression correlated with compound production; Knock-out studies
Annotation: completeness complete, quality questionable.

Compounds
- N-coronafacoyl-L-isoleucine: SMILES CC[C@@H]1C[C@H]2[C@H](CCC2=O)C(=C1)C(=O)N[C@@H](C(C)CC)C(=O)O; structure evidence: MS/MS; database ids pubchem:101618766

Genes, in cluster order
- orf1 (SCAB_79581, CBG74918.1): conserved hypothetical protein. predicted role: biosynthetic, additional; domains ThiF, PF00881
- cfaR (SCAB_79591, CBG74919.1): conserved hypothetical protein
- cfa1 (SCAB_79601, CBG74920.1): putative acyl carrier protein. predicted role: biosynthetic, additional; domain order PP-binding
- cfa2 (SCAB_79611, CBG74921.1): putative polyketide dehydratase component. predicted role: biosynthetic, additional
- cfa3 (SCAB_79621, CBG74922.1): putative polyketide KS component. predicted role: biosynthetic, additional; domain order PKS_KS(Iterative-KS)
- cfa4 (SCAB_79631, CBG74923.1): putative polyketide synthase component
- cfa5 (SCAB_79641, CBG74924.1): putative polyketide synthase ligase component. predicted role: biosynthetic, additional; domain order AMP-binding
- cfa6 (SCAB_79651, CBG74925.1): putative polyketide synthase. predicted role: biosynthetic; domain order PKS_AT - ACP - PKS_KS(Modular-KS) - PKS_AT - PKS_DH - PKS_ER - PKS_KR - ACP - PKS_Docking_Cterm
- cfa7 (SCAB_79661, CBG74926.1): putative polyketide synthase. predicted role: biosynthetic; domain order PKS_KS(Modular-KS) - PKS_AT - PKS_DH - PKS_ER - PKS_KR - PKS_PP - Thioesterase
- cfl (SCAB_79671, CBG74927.1): putative coA ligase. predicted role: biosynthetic, additional; domain order AMP-binding
- oxr (SCAB_79681, CBG74928.1): conserved hypothetical protein. predicted role: biosynthetic, additional
- cyp107AK1 (SCAB_79691, CBG74929.1): putative monooxygenase. predicted role: biosynthetic, additional; domains p450
- cfa8 (SCAB_79701, CBG74930.1): putative oxidoreductase. predicted role: biosynthetic, additional; domain order PKS_ER
- SCAB_79711 (CBG74931.1): putative oxidoreductase. predicted role: biosynthetic, additional
- sdr (SCAB_79721, CBG74932.1): putative dehydrogenase/reductase. predicted role: biosynthetic, additional; domain order PKS_KR

References: doi:10.1094/MPMI-23-2-0161, doi:10.21769/BioProtoc.2214, doi:10.1094/MPMI-03-19-0070-R, doi:10.1094/MPMI-09-14-0255-R, doi:10.1128/AEM.01169-17, doi:10.1111/mmi.13378, doi:10.1371/journal.pone.0122450